NFASC
Organism: Gallus gallus
Protein name: Neurofascin

Receptors in cell-cell communication lists:
- CNTNAP1: listed by ConnectomeDB2025; inferred from the human pair; PMID 31501903
- NRCAM: listed by ConnectomeDB2025; PMID 8922386, 9321706